MNXR116325: chloromuconate cycloisomerase

Reaction: 3,6-dichloro-3a-methyl-dihydro-3H-furo[3,2-b]furan-2,5-dione (MNXM164202) = H(+) (MNXM1) + 2,5-dichloro-3-methyl-muconolactone (MNXM9773)
Mass and charge balanced.
Compounds:
- 3,6-dichloro-3a-methyl-dihydro-3H-furo[3,2-b]furan-2,5-dione (MNXM164202; metacycM:CPD-18472), C7H6Cl2O4, charge 0, SMILES CC12OC(=O)C(Cl)C1OC(=O)C2Cl
- H(+) (MNXM1; mnx:PROTON), H, charge 1, SMILES [H+]
- 2,5-dichloro-3-methyl-muconolactone (MNXM9773; metacycM:CPD-10851), C7H5Cl2O4, charge -1, SMILES CC1=C(Cl)C(=O)OC1C(Cl)C(=O)[O-]
EC numbers: 5.5.1.7 (chloromuconate cycloisomerase)

The same reaction in each source database:
- MetaCyc RXN-10105: 3,6-dichloro-3a-methyl-dihydro-3H-furo[3,2-b]furan-2,5-dione <=> 2,5-dichloro-3-methyl-muconolactone + H+
- ModelSEED rxn47416: 3,6-dichloro-3a-methyl-dihydro-3H-furo[3,2-b]furan-2,5-dione = H+ + 2,5-dichloro-3-methyl-muconolactone
